# Erbb2 (erb-b2 receptor tyrosine kinase 2)

Organism: Rattus norvegicus
Source: PhosphoSitePlus kinase-substrate dataset
Notation: residue and position, then seven residues on each side, with modifiable residues in lower case

Substrates (1):
- Erbb2 (erb-b2 receptor tyrosine kinase 2): Y1250 PTAENPEyLGLDVPV (in vivo); Y1223 SPAFDNLyyWDQNSS (in vivo); Y1198 GAVENPEyLVPREGT (in vivo); Y1224 PAFDNLyyWDQNSSE (in vivo); Y1141 ACSPQPEyVNQSEVQ (in vivo)
